pirinixic acid
Rattus norvegicus, Comparative Toxicogenomics Database, MeSH C006253

Pirinixic acid results in increased expression of mRNA:
- Abcb1b, Acaca, Acacb, Acadl, Acadm, Acads, Acadvl, Acp3, Acsl3, Acsl4, Acsm2, Adam1a, Add1, Srebf1, Adh4, Adipor2, Afdn, Akt2, Alas1, Aldh3a2, Aldh5a1, Aldoa, Alpl, Anxa7, Aoc1, Apeh, Aqp3, Aqp7, Arhgap23, Armc6, Arpc5l, Arsb, Asns, Asnsd1, Atp1b1, Atp5if1, Atp6v1a, Atp6v1d, Bckdha, Bdh1, Bet1l, Btg2, Bub1b, Casp3, Casp7, Cast, Catsper2, Cbr1, Cbx5, Ccl5, Ccne1, Cct6a, Cd200, Cd46, Cd47, Cebpb, Cebpg, Chchd6, Chkb, Chp1, Chpt1, Chrm1, Ciao2b, Cidea, Clpb, Cltb, Cnksr3, Colq, Coq3, Cox5a, Crot, Crtap, Crygc, Cryge, Crygf, Csad, Csnk2b, Csrp2, Ctps2, Cyfip2, Cyp17a1, Cyp2b15, Cyp2b2, Cyp2c12, Cyp2j3, Cyp4f5, Dact2, Dbi, Dbnl, Ddx39a, Dgat1, Dhx36, Dhx9, Dlat, Dlgap5, Dnajb1, Dnm1l, Dtd1, Dynlt1, Ech1, Egr1, Ehhadh, Eif2b2, Eif2b3, Eif2s1, Eif4h, Eloc, Emc8, Ephx2, Epn1, Etfa, Etfdh, Exosc9, Fabp3, Fabp7, Fam111a, Fasn, Fat2, Fbp2, Fbxo21, Fdps, Fdx1, Fen1, G6pd, Gale, Gas5, Gata4, Gcn1, Gfm1, Gh1, Ghr, Gipc1, Gnai1, Gnat3, Gnl3, Gnpat, Gpam, Gpd1, Gpd2, Grk6, Gsta5, Gstm5, Guca2b, Gys2, Hacl1, Hadh, Hfe, Higd1a, Hmbs, Hmga2, Hmgcs1 (PMID 19162173)
- Hmmr, Hnf4a, Hnrnpa1, Hnrnpf, Homer1, Hrh2, Hrk, Hsd17b12, Hsd17b13, Hsd17b2, Hsp90aa1, Hsp90ab1, Hspa8, Hspd1, Ica1, Idh3g, Ifrd1, Igf2r, Il12b, Il1rn, Impa2, Isoc2b, Kalrn, Khdrbs1, Kif2c, Kif4a, Klf10, Ldha, Ldlr, Limk1, Lipe, Lmna, Lpl, Lss, Lum, Manea, Maoa, Mapk1, Mapre1, Mboat7, Mcm5, Mdfic, Mecr, Mef2d, Mgll, Mlh1, Mrpl3, Mrpl38, Mrpl44, Mrto4, Mtrf1l, Myo1c, Myo5b, Naa20, Nucleolin, Ndufab1, Neu2, Nipal2, Nubpl, Nup210, Nutf2, Odf2, Oma1, Oplah, Oxnad1, P2rx1, Paics, Pak2, Pcca, Pctp, Pde2a, Pde5a, Pdhx, Pdp2, Pex1, Pex11a, Pex6, Pfkfb1, Pfkfb2, Pfkl, Phb1, Phb2, Pias2, Pik3c2g, Pkib, Pla2g6, Plekha1, Plk1, Pnmt, Pold1, Pole3, Por, Pou2f1, Pou3f4, Ppat, Ppil3, Ppp1cb, Prim1, Prmt1, Prps1, Psmb2, Psmd13, Ptgfrn, Ptov1, Ptprc, Pts, Rab5a, Rabggtb, Rad23a, Rala, Ralgapa1, Rapgef4, Rbmx, Rbp2, Rest, Rfc4, Rhoa, Rhob, Rom1, Rpa2, Rpl4, Rxrg, S100g, S1pr2, Scarb2, Scd, Scd2, Scnn1g, Serpina7, Serpinh1, Sfpq, Sik2, Slc12a2, Slc16a1, Slc22a5, Slc25a30, Slc27a2, Slc3a2, Slc4a4, Slco2a1, Smad1, Smc4, Smn1, Stip1, Stk24, Supv3l1, Taf9b, Tfpi, Tgfa, Tgfbr2 (PMID 19162173)
- Tgoln2, Timm17a, Tmem120a, Tmsb10, Tnfrsf11b, Tpm1, Tpst2, Trib3, Trim23, Trim32, Tspo, Tuba1a, Tubb4b, Txnrd1, Tyro3, Ubqln1, Ubtf, Uqcrc2, Utrn, Vdac1, Vps52, Wee1, Xrcc5, Ywhag, Ywhaq, Zdhhc3, Zfp354a (PMID 19162173)
- Acot1, Acot2, Adnp, Agtr2, Anp32a, Art2b, Asf1b, Atp2b4, Aurkb, B3galt5, Bcl2l11, C3h11orf96, Cacna1d, Calca, Camk2d, Cblif, Ccnb1, Chrna2, Ckmt2, Cldn7, Cnga3, Ddr2, Dlg2, Dnah5, Ebf1, Fbxo30, Fgfr1, Folh1, Gabra4, Gabra5, Gde1, Hgf, Hivep2, Hmgb2, Hspb1, Igfbp5, Itpr1, Kcnc2, Kcnj13, Kifc1, Laptm4a, Mapk8, Mcpt9, Mia, Mmadhc, Muc2, Mybpc2, Myh4, Nog, Nr2f1, Nrp2, Nsg1, Nxph3, Or10al6, P22k15, Pam, Pdgfra, Pdha2, Pdk4, Pip, Plagl1, Plk4, Pllp, Pnliprp2, Ppil1, Prkca, Prl8a2, Prss2, Ptpn11, Ptprz1, Pvr, Qpct, Rab34, Scn2a, Scn2b, Slc1a2, Slc1a3, Slc22a6, Slc7a1, Socs3, Spire1, Spon1, Stc1, Strn4, Sycp1, Syn2, Syne1, Tcp1, Tcrb, Timeless, Tmem179b, Tmod1, Tnp2, Top2a, Trpm7, Vegp2, Vom2r40, Vom2r50, Wasl, Wdr62, Zfp423, Zscan25 (PMID 12832660)
- Aco1, Apex1, Atf3, Bax, Ccnd1, Ccng1, Cct3, Cdc20, Cdk1, Cdk16, Cdk4, Cdkn1a, Cgref1, Cr1l, Cstb, Ctsd, Cxcl10, Ddah1, Ddx21, Dkc1, Dut, Eef1g, Eef2, Eif4ebp1, Ephx1, Fkbp4, Gadd45a, Gclc, Gdf15, Grpel1, Gsr, Gss, Gsta2, H2ax, H2az1, Hdc, Hmox1, Hsf1, Hspa9, Hspe1, Hsph1, Ide, Igfbp1, Lgals3, Mcm6, Mdm2, Mgmt, Myc, Nap1l1, Npm1, Nqo1, Nrg1, Nupr1, Odc1, Pcna, Phgdh, Psma1, Psma2, Psma4, Psma5, Psma7, Psmb1, Psmb3, Psmb4, Psmb5, Psmc1, Psmc2, Psmc4, Psmc5, Psmd1, Ptp4a1, Pttg1, Rheb, Rpl10, Rpl10a, Rpl13, Rpl15, Rpl17, Rpl23, Rpl6, Rpl7a, Rpl8, Rps15a, Rps19, Rps24, Rps27l, Rps3, Rps4x, Rps7, Rpsa, Tat, Timm10b, Timp1, Tuba1c, Tubb5, Tyms, Zmat3 (PMID 15890375)
- Abhd1, Abhd16a, Aco2, Acot12, Acot4, Acot8, Adcy10, Adrm1, Aig1, Bbs2, Caprin1, Ccnb2, Cdca3, Cdkn2c, Cks2, Crat, Cyp4a3, Dag1, Dhdds, Dhrs4, Eml2, Hibch, Hipk2, Lactb2, Lpcat3, Lrpprc, Miox, Mki67, Mrpl30, Mrps18b, Nbn, Ndufa3, Nhp2, Nudt7, Pex19, Pgrmc2, Pmm1, Pnpla2, Ran, Retsat, Rogdi, Rps4x-ps13, Rtn4, Slc25a42, Sorbs1, Sorl1, Tmem14c, Tor3a, Tp53, Tusc3, U2af1l4, Ube2s, Ube2t, Ubiad1, Vnn1, Zwint (PMID 22484513)
- Acaa1a, Acat1, Acot7, Acsl1, Aldh1a1, Angptl4, Cdk17, Cdk7, Chchd2, Cyp2c6, Decr1, Decr2, Gk, Gnas, Hadhb, Hsd17b4, Lcat, Nt5e, Pdhb, Pitpna, Plcg2, Prps2, Rb1, Nr4a2, Scp2, Senp3, Sod1, Sod2, Tpi1 (PMID 16940010)
- Acaa1a, Acot3, Adam22, Cacna2d3, Ccdc34, Ccnf, Cep128, Creb3l3, Cyp8b1, Gmnn, Hilpda, Hsdl2, Krt23, Krtap1-5, Map3k13, Nim1k, Pbk, Plin5, Prrg4, Rab30, Rgs16, Rhof, Slc34a2, Spmip11, Urad, Usp4, Vwa8 (PMID 32741897)
- Cd36, Cpt2, Eci2, Hadha, Iffo1, Pank1, Slc25a20, Suclg1 (PMID 16707586)
- Acaa2, Ahr, Akr7a3, Ces2, Cpt1b, Eci1, Stmn1 (PMID 12011481)
- Adh1c, Dixdc1, Fabp1, Nr3c1, Rxra, Rxrb (PMID 22112501)
- Acox1, Cpt1a, Pc, Pdha1, Ppara (PMID 11527545)
- Agxt, Agxt2, Hmgcl, Hmgcs2, Psat1 (PMID 17164430)
- Elovl5, Elovl6, Fads1, Fads2, Scd (PMID 15654130)
- Abcc3, Sult1a1, Ugt1a3 (PMID 19631232)
- Il10, Il4, Tgfb1 (PMID 19782605)
- Insig1, Insig2 (PMID 17126302)
- Kpna2, Kpna3 (PMID 16906019)
- Me1, Plin2 (PMID 16489205)
- Mlycd, Pck1 (PMID 33983380)
- Nceh1, Ppcs (PMID 27665778)
- Prkaa1, Prkaa2 (PMID 19236843)
- Cat (PMID 15474484)
- Cyp4a1 (PMID 15635043)
- Cyp4a2 (PMID 10787435)
- Mttp (PMID 15537571)
- Nr1i3 (PMID 18023279)
- Pparg (PMID 22539621)
- Slc15a1 (PMID 16751172)
- Tnf (PMID 9348444)
- Ucp2 (PMID 16782780)
- Ucp3 (PMID 10933891)

Pirinixic acid results in decreased expression of mRNA:
- Abcc2, Abcc6, Abcc9, Abhd14b, Acadsb, Ackr3, Acly, Acox2, Adam6, Adcyap1r1, Adgrl2, Adra1b, Agt, Agtr1a, Aif1, Akr1c12, Akr1c14, Akr7a3, Alas2, Alcam, Aldh1l1, Aldh6a1, Amacr, Anxa3, Apba1, Apbb3, Apcs, Aplp2, Apoa1, Apoa2, Apoa4, Apoc3, Apoc4, Apol3l1, Apom, Aqp9, Arc, Arl3, Arpc1b, Atp1a1, Atp2b2, Avpr1a, Bhmt, C1r, C4b, C4bpa, C4bpb, C8b, Ca5a, Cadps2, Calb2, Cartpt, Ccdc124, Ccl20, Ccnl1, Cd14, Cd1d1, Cd63, Cd9, Cdc25b, Cdh17, Cdh2, Ces1c, Chka, Clec4f, Clrn3, Cmtm6, mt-Co1, Cox6a2, Cp, Crip2, Cryaa, Cryab, Csrp1, Cstb, Ctsc, Ctss, Cxcl1, Cxcr1, Cxxc5, Cyb5r3, Cyp19a1, Cyp1a2, Cyp2c11, Cyp2c7, Cyp2d4, Cyp2d5, Cyp2f4, Cyp2g1, Cyp3a18, Cyp3a9, Cyp4a8, Cyp4f1, Cyp4f17, Cyp4f4, Cyp4f6, Dao, Ddc, Dpp4, Dpys, Dusp1, Efna1, Egf, Enpp3, Ephx1, Ergic1, Ern1, Errfi1, Fcgr2a, Fdft1, Fgfr4, Fkbp11, Fmo1, Fn3k, Fstl1, Fzd1, G0s2, Gabbr1, Gamt, Gcgr, Gchfr, Gckr, Gda, Gfra1, Ggt5, Gne, Gp5, Gpc3, Gucy1a1, Gucy1b2, Gulo, Gusb, Haao, Hbb-b1, Hbe2, Hes5, RT1-DMa, Hmox1, Hoxa4, Hpgd, Hsd11b1, HSD3B, Hyou1, Ifitm3, Igfals, Igha, Il10, Il2rb, Il33, Il6st (PMID 19162173)
- Inhba, Inhbe, Irf1, Irf3, Itih4, Kcnab3, Kcnj8, Kcnj9, Kif3c, Klkb1, Kmo, Lcat, Lgals1, Lgals5, Lgals9, Lgr4, Lin7a, Lrp3, Ly86, Lyz2, Maob, Mbl1, Mbl2, Meox2, Mfap3, Mgat2, Mmp14, Mmp16, Mpc1, Myo1b, Myo1g, Naga, Ndrg3, Nox4, Npy, Nqo1, Nr3c1, Ntf3, Nup37, Nxf1, Ogt, Olr59, Omd, P2ry2, P4hb, Papss2, Pcbp4, Pcmtd2, Pcsk6, Pcyt2, Pdia3, Pdia6, Pfkp, Pik3r3, Plcb4, Plpp3, Pnn, Polb, Polg2, Polr2h, Ppox, Ppp1r3b, Ppp1r9b, Ppt2, Prkab1, Prkaca, Prkacb, Prkce, Psen2, Psmb8, Ptgr1, Ptgs1, Pth1r, Ptma, Ptms, Ptpn21, Ptprf, Ptprm, Rab38, Rbl2, Rbm39, Rbp1, Rgn, Rhag, Rida, Rnase4, Rsad2, RT1-CE12, RT1-Da, Rt1-ec2, S100a9, Sag, Scly, Scn1b, Scn3a, Sdc1, Sdc2, Sdc4, Selenop, Septin1, Serpina10, Serpina3m, Serpina3n, Serpinf1, Sftpd, Sh3gl1, Sh3kbp1, Shh, Slc13a2, Slc17a1, Slc25a23, Slc26a1, Slc28a2, Slc29a1, Slc2a2, Slc2a5, Slc37a4, Slc41a2, Slc44a4, Slc6a12, Slc6a3, Slc6a4, Slc6a6, Slc6a8, Slc9a1, Spp2, Srd5a1, Srsf5, St6gal1, Star, Stat2, Sult2a1, Thra, Thrsp, Tkfc, Tle5, Tmed2, Tmsb4x, Tpm2, Tpm3, Tpsb2, Traf3ip2, Tubgcp6, Ugt2a1, Ugt2b, Ugt2b1, Ugt2b35, Vat1, Vav1, Wfdc1 (PMID 19162173)
- Zfp36l1, Zfp37, Zfp386, Zranb2 (PMID 19162173)
- Aass, Akap8l, Akr1c1, Apoa5, Ccnl2, Clk1, Coq10a, Crym, Cyp2t1, Dio1, Enpp1, Extl1, Fads3, Gtf3c2, RT1-S3, Hao2, Hes6, Kcnk5, Kdelr3, Lap3, Mgat4b, Nat8, Prodh1, Rnaseh1, Sdf2l1, Slc17a3, Slc27a5, Slc39a8, Tmem176a, UGT2B17, Wipi1 (PMID 22484513)
- A2m, Calr, Casp1, Col18a1, Comt, mt-Co2, mt-Co3, Fgg, Golph3, Gss, Hp, Hpx, Hrg, Icam2, Ifi27, Kcnh6, Lars1, Lars2, Naa20, Nos2, Parp1, Pigr, Rpl37, Rpl41, Rpl6, Serpina4, Slc22a1, Trrap, Vapa (PMID 16940010)
- Got1, Abat, Acmsd, Asl, Ass1, Cbs, Cps1, Cth, Dmgdh, Gls2, Gnmt, Hal, Hpd, Oat, Pah, Sardh (PMID 17164430)
- Btg2, Cgrrf1, Dpyd, Dusp6, Fam162a, Fn1, Gas6, Igfbp3, Mt1a, Mt2, Obp3, Rb1, Selenow, Tsc22d1, Vegfa (PMID 15890375)
- Apobec1, C1s, Ccl5, Cd74, Fga, Irf7, Glyatl2, Ldhd, RT1-S3, Sgk1, Xdh (PMID 12832660)
- Ccl21, Csf1r, Man1a1, Pik3c2g (PMID 16707586)
- Hmgcr, Ldlr, Srebf2 (PMID 17126302)
- Cyp11b1, Cyp11b2 (PMID 33983380)
- Cyp3a23-3a1 (PMID 19850644)
- Pklr (PMID 16644726)
- RT1-Bb (PMID 21318169)
- Tle1 (PMID 22112501)

Pirinixic acid affects the expression of mRNA:
- Abcb1a, Abcc6, Abcg5, Abhd1, Abhd14b, Abhd17a, Acaca, Acadl, Aco1, Aco2, Acot12, Acot4, Adam15, Add1, Adh4, Adtrp, Afm, Agt, Agtr1a, Akr1a1, Akr7a2, Akr7a3, Aldh1a1, Aldh1a7, Aldh2, Alkbh7, Ap2m1, Apcs, Apoa4, Apoh, Apool, Arg1, Arl6ip1, Asgr2, Atf5, Atp5f1e, Atp6ap2, Atp6v1a, Atp6v1f, Baat, Bcl6b, Bltp3b, Bmf, Bnip3, Btf3, C1qbp, C1s, C2cd2, C4bpa, C7, C8b, Ca2, Cadps2, Caprin1, Ca3, Casp3, Cbr1, Cdo1, Cept1, Ces2, Cfi, Chp1, Cisd1, Clcn4, Clpp, Clptm1l, Cmbl, Cmpk1, Copg1, Cops4, Coq3, Cox4i1, Cpn1, Cpq, Crem, Csnk2b, Csrp1, Ctnna1, Cyp2a1, Cyp2b2, Cyp2b3, Cyp2d3, Cyp2d4, Cyp2f4, Cyp2j4, Cyp2t1, Cyp3a23-3a1, Cyp3a9, Cyp4a8, Cyp4f6, Dbi, Dcaf11, Dcxr, Decr1, Dexi, Dgat1, Dhcr24, Dhrs4, Dhrs7b, Dhx16, Dmac2l, Dnajc3, Dpp4, Dpyd, Ears2, Echs1, Eci1, Eci2, Eef1g, Ehhadh, Eif4a2, Eif4ebp1, Eif4h, Enc1, Eno1, Enpep, Enpp1, Epcam, Erp29, Esd, Etfb, Faah, Fads2, Fbp1, Fdft1, Fdps, Fdx2, Fmo1, Gamt, Gapdh, Gbe1, Gchfr, Ggh, Gjb1, Gpld1, Gpx1, Gpx4, Grina, Grpel1, Gstt1, Gtf2h5, Gulo, Gzma, H3f3b, Hal, Hao2, Hba-a2, Hbb-b1, Hdc, Hgd (PMID 19483382)
- Hmgn1, Hprt1, Hps5, Hsd17b4, Hsdl2, Htra1, Igf1, Igfals, Igfbp2, Impa1, Inhbe, Isyna1, Itih4, Jak1, Kdelr2, Kdr, Krt8, Lcat, Lcmt1, Lipc, Lox, Lrp3, Man2b1, Map2k2, Masp2, Me1, Mmut, Mro, Mrpl2, Mrpl9, Myadm, Mycbp2, Myo1d, Naa38, Nap1l1, Nat8, Ndrg2, Ndufs5, Ndufv3, Neu2, Nfx1, Nipal2, Nit1, Nme2, Nr1i3, Nr3c1, Oaf, Obp3, Ogdh, Olr59, Ostc, Otc, Pabpc4, Paics, Pccb, Pcsk6, Pctp, Pc, Pdcl3, Pdia3, Pdia6, Pex19, Pgam1, Pgrmc1, Phyh, Pigp, Pklr, Plbd1, Plg, Pls3, Pon2, Ppdpf, Prdx2, Prdx6, Proc, Prpsap1, Psma6, Psmb1, Psmb3, Psmc1, Psmc3, Psmc5, Psmd1, Psmd4, Ptms, Ptprf, Pttg1ip, Pygl, Pzp2, Rab5if, Rida, Rnase4, Rnf103, Rnps1, Rpl11, Rpl13, Rpl15, Rpl17, Rpl23, Rpl3, Rpl32, Rpl4, Rpn2, Rps14, Rps18, Rps19, Rps20, Rps3a, Rps6, Rps8, Rras2, RT1-S3, S1pr1, Sbspon, Sdc2, Sdhc, Sdhd, Serinc3, Serpina1, Serpina10, Serpina4, Serpinf2, Sfxn1, Shmt2, Slc22a1, Slc23a1, Slc25a13, Slc25a3, Slc27a2, Slc39a8, Slc46a1, Slc66a2, Slc6a6, Slco1a1, Sppl2a, Srm, Srprb, Ssx2ip, St3gal6, St6gal1, Suclg1, Surf4, Synj2bp, Tgfbi, Thnsl2, Timm21, Tkfc, Tmbim1, Tmbim6, Tmco1 (PMID 19483382)
- Tmed2, Tmed7, Tmem123, Tmem97, Txn1, Txnl1, Uba52, Ube2n, Ufd1, Ugt1a1, Uqcr11, Vnn1, Wdr26, Ywhag, Zdhhc23, Zwint (PMID 19483382)
- Hnrnpa1, Mug1, Vegfa (PMID 19162173)

Pirinixic acid results in increased expression of protein:
- Acadm, Atp1a1, Ppara (PMID 15018640)
- Cat, Ech1 (PMID 1740018)
- Agtr2 (PMID 18300857)
- Cd36 (PMID 16484294)
- Cyp4a1 (PMID 20614104)
- Hsd17b4 (PMID 9209713)
- Mttp (PMID 15537571)
- Nr1i3 (PMID 18023279)
- Plin2 (PMID 16489205)
- Tnf (PMID 9348444)
- Ucp2 (PMID 16782780)

Pirinixic acid results in decreased expression of protein:
- Asgr1, Dpp4, Egfr (PMID 2404574)
- Gjb1, Gjb2 (PMID 17624652)
- Il1b, Tnf (PMID 19058328)
- Agtr1a (PMID 18300857)
- Cyp2c11 (PMID 9209713)
- Dnmt1 (PMID 18639561)
- P4hb (PMID 15537571)
- Srebf2 (PMID 17126302)

Pirinixic acid affects the expression of protein:
- Apoa1, Apoe, Apoh, C3, Hpx, Tf, Ttr (PMID 16099942)
- Hmox1, S100b (PMID 16863991)

Pirinixic acid results in increased activity of protein:
- Elovl1, Elovl5, Elovl6 (PMID 15654130)
- Acox1 (PMID 29626562)
- Cat (PMID 15474484)
- Mttp (PMID 15537571)
- Ppara (PMID 10403814)

Pirinixic acid results in decreased activity of protein:
- Gpx1, Gsr (PMID 11181109)
- Mpo (PMID 19058328)

Pirinixic acid binds to protein:
- Ppara (PMID 18701451)
- Pparg (PMID 35752307)

Pirinixic acid results in increased secretion of protein alternative form:
- Apob (PMID 15537571)

Pirinixic acid affects the activity of protein:
- App (PMID 16204253)

Pirinixic acid results in decreased phosphorylation of protein:
- Ppara (PMID 18079279)

Pirinixic acid results in increased activity of protein mutant form:
- Ppara (PMID 18079279)

Pirinixic acid affects the localization of protein:
- Rela (PMID 16863991)

Pirinixic acid results in increased localization of protein:
- Slc22a21 (PMID 19735737)

Pirinixic acid results in increased activity of promoter:
- Ucp1 (PMID 10529360)

Interactions in context:
- MK-886 inhibits the reaction [pirinixic acid results in decreased expression of ACMSD mRNA] (PMID 18320257)
- perfluorododecanoic acid inhibits the reaction [pirinixic acid results in increased expression of ACOT1 mRNA] (PMID 26168851)
- perfluorododecanoic acid inhibits the reaction [pirinixic acid results in increased expression of ACOT2 mRNA] (PMID 26168851)
- MDM2 protein promotes the reaction [[pirinixic acid results in increased activity of PPARA protein] which results in increased expression of ACOX1 mRNA] (PMID 19103650)
- MK-886 inhibits the reaction [pirinixic acid results in increased expression of ACOX1 mRNA] (PMID 18320257)
- pirinixic acid promotes the reaction [PPARA protein binds to ACOX1 promoter] (PMID 23358192)
- pirinixic acid promotes the reaction [[PPARA protein binds to MDM2 protein] which binds to ACOX1 promoter] (PMID 19103650)
- [pirinixic acid results in increased activity of PPARA protein] which results in increased expression of ACOX1 mRNA (PMID 19103650)
- PPARA protein affects the reaction [pirinixic acid results in increased activity of ACOX1 protein] (PMID 29626562)
- PPARA protein affects the reaction [pirinixic acid results in increased expression of ACOX1 mRNA] (PMID 29626562)
- pirinixic acid results in increased expression of and results in increased phosphorylation of AKT1 protein (PMID 19151258)
- MDM2 protein promotes the reaction [[pirinixic acid results in increased activity of PPARA protein] which results in increased expression of ANGPTL4 mRNA] (PMID 19103650)
- [pirinixic acid results in increased activity of PPARA protein] which results in increased expression of ANGPTL4 mRNA (PMID 19103650)
- pirinixic acid inhibits the reaction [APP protein results in decreased activity of CAT protein] (PMID 16204253)
- pirinixic acid inhibits the reaction [APP protein results in decreased expression of CTNNB1 protein] (PMID 16204253)
- lactacystin inhibits the reaction [[pirinixic acid results in increased expression of UCP2 protein] which results in increased degradation of BCL2 protein] (PMID 19361538)
- [[pirinixic acid results in increased expression of UCP2 protein] which results in decreased expression of BCL2 protein] which results in increased susceptibility to Potassium Cyanide (PMID 19361538)
- [[pirinixic acid results in increased expression of UCP2 protein] which results in increased abundance of Hydrogen Peroxide] which results in decreased expression of BCL2 protein (PMID 19361538)
- [pirinixic acid results in increased expression of UCP2 protein] which results in increased degradation of BCL2 protein (PMID 19361538)
- Potassium Cyanide promotes the reaction [[pirinixic acid results in increased expression of UCP2 protein] which results in increased degradation of BCL2 protein] (PMID 19361538)
- Amitrole inhibits the reaction [pirinixic acid results in increased activity of CAT protein] (PMID 16204253)
- pirinixic acid inhibits the reaction [Thioacetamide results in decreased activity of CAT protein] (PMID 15474484)
- pirinixic acid inhibits the reaction [Thioacetamide results in decreased expression of CAT mRNA] (PMID 15474484)
- pirinixic acid inhibits the reaction [Thioacetamide results in increased expression of COL1A1 mRNA] (PMID 15474484)
- Phenobarbital promotes the reaction [pirinixic acid results in increased expression of CPT1A mRNA] (PMID 19631232)
- RELA protein inhibits the reaction [pirinixic acid results in increased expression of CPT1B mRNA] (PMID 18701451)
- pirinixic acid inhibits the reaction [Hydrogen Peroxide results in decreased expression of CTNNB1 protein] (PMID 16204253)
- pirinixic acid inhibits the reaction [Hydrogen Peroxide results in decreased stability of CTNNB1 protein] (PMID 16204253)
- pirinixic acid promotes the reaction [PPARA protein binds to CYP11A1 promoter] (PMID 23358192)
- pirinixic acid promotes the reaction [PPARA protein binds to CYP17A1 promoter] (PMID 23358192)
- pirinixic acid promotes the reaction [Phenobarbital results in increased activity of CYP2B1 protein] (PMID 18023279)
- pirinixic acid promotes the reaction [Phenobarbital results in increased expression of CYP2B1 mRNA] (PMID 19631232)
- MDM2 protein promotes the reaction [[pirinixic acid results in increased activity of PPARA protein] which results in increased expression of CYP4A1 mRNA] (PMID 19103650)
- perfluorododecanoic acid inhibits the reaction [pirinixic acid results in increased expression of CYP4A1 mRNA] (PMID 26168851)
- [pirinixic acid results in increased activity of PPARA protein] which results in increased expression of CYP4A1 mRNA (PMID 19103650)
- pirinixic acid promotes the reaction [[PPARA protein binds to MDM2 protein] which binds to DBI promoter] (PMID 19103650)
- MDM2 protein promotes the reaction [[pirinixic acid results in increased activity of PPARA protein] which results in increased expression of EHHADH mRNA] (PMID 19103650)
- [pirinixic acid results in increased activity of PPARA protein] which results in increased expression of EHHADH mRNA (PMID 19103650)
- MDM2 protein promotes the reaction [[pirinixic acid results in increased activity of PPARA protein] which results in increased expression of FABP1 mRNA] (PMID 19103650)
- [pirinixic acid results in increased activity of PPARA protein] which results in increased expression of FABP1 mRNA (PMID 19103650)
- [[[pirinixic acid binds to and results in increased activity of PPARA protein] which results in decreased localization of and results in decreased activity of SREBF1 protein] which results in decreased expression of FASN mRNA] which results in decreased abundance of Triglycerides (PMID 19248225)
- [Diethylnitrosamine co-treated with pirinixic acid] results in decreased expression of GJB1 protein (PMID 1973356)
- [Ethylnitrosourea co-treated with pirinixic acid] results in decreased expression of GJB1 protein (PMID 1973356)
- pirinixic acid promotes the reaction [Phenobarbital results in increased expression of GSTA2 mRNA] (PMID 19631232)
- [pirinixic acid co-treated with [RXRA protein co-treated with PPARA protein]] results in increased expression of HMOX1 mRNA (PMID 20368269)
- [[Pravastatin co-treated with pirinixic acid] co-treated with [RXRA protein co-treated with PPARA protein]] results in increased expression of HMOX1 mRNA (PMID 20368269)
- [Pravastatin co-treated with pirinixic acid] results in increased expression of HMOX1 mRNA (PMID 20368269)
- pirinixic acid inhibits the reaction [[Dexamethasone co-treated with IL6 protein] results in increased expression of ORM1 mRNA] (PMID 15661831)
- [pirinixic acid binds to and results in increased activity of PPARA protein] which results in increased expression of INSIG1 protein (PMID 19248225)
- [pirinixic acid binds to and results in increased activity of PPARA protein] which results in increased expression of INSIG2 protein (PMID 19248225)
- MDM2 protein affects the reaction [pirinixic acid results in increased activity of PPARA protein] (PMID 19103650)
- MDM2 protein promotes the reaction [pirinixic acid results in increased expression of PPARA protein] (PMID 19103650)
- pirinixic acid promotes the reaction [MDM2 protein binds to PPARA protein] (PMID 19103650)
- MLXIPL protein inhibits the reaction [pirinixic acid results in decreased expression of PKLR mRNA] (PMID 16644726)
- pirinixic acid promotes the reaction [PPARA protein results in increased expression of MLYCD mRNA] (PMID 14641110)
- Dactinomycin inhibits the reaction [pirinixic acid results in increased expression of MTTP mRNA] (PMID 15537571)
- pirinixic acid results in increased expression of and results in increased phosphorylation of NOS3 protein (PMID 19151258)
- [pirinixic acid binds to PPARA protein] inhibits the reaction [Phenylephrine results in increased expression of NPPA mRNA] (PMID 18701451)
- [pirinixic acid binds to PPARA protein] inhibits the reaction [Phenylephrine results in increased expression of NPPB mRNA] (PMID 18701451)
- Phenobarbital promotes the reaction [pirinixic acid results in increased expression of NR1I3 mRNA] (PMID 18023279)
- pirinixic acid promotes the reaction [Phenobarbital results in increased expression of NR1I3 mRNA] (PMID 19631232)
- pirinixic acid inhibits the reaction [Dexamethasone results in increased expression of ORM1 mRNA] (PMID 15661831)
- pirinixic acid inhibits the reaction [Glucose results in increased activity of PKLR protein] (PMID 16644726)
- pirinixic acid inhibits the reaction [Glucose results in increased expression of PKLR mRNA] (PMID 16644726)
- Oleic Acid promotes the reaction [pirinixic acid results in increased expression of PLIN2 protein] (PMID 16489205)
- pirinixic acid inhibits the reaction [PLIN2 protein results in decreased activity of PPARA protein] (PMID 19304987)
- bisindolylmaleimide I inhibits the reaction [pirinixic acid results in increased expression of PPARA mRNA] (PMID 11701232)
- calphostin C inhibits the reaction [pirinixic acid results in increased expression of PPARA mRNA] (PMID 11701232)
- Ethanol inhibits the reaction [pirinixic acid binds to and results in increased activity of PPARA protein] (PMID 11022051)
- Okadaic Acid inhibits the reaction [pirinixic acid results in decreased phosphorylation of PPARA protein] (PMID 18079279)
- perfluorododecanoic acid inhibits the reaction [pirinixic acid results in increased expression of PPARA mRNA] (PMID 26168851)
- pirinixic acid binds to and results in increased activity of PPARA protein (PMID 11022051, 16751799, 18023279)
- [pirinixic acid binds to and results in increased activity of PPARA protein] inhibits the reaction [Dietary Fats results in increased abundance of Diglycerides] (PMID 19403437)
- [pirinixic acid binds to and results in increased activity of PPARA protein] inhibits the reaction [Dietary Fats results in increased abundance of Fatty Acids, Nonesterified] (PMID 19403437)
- [pirinixic acid binds to and results in increased activity of PPARA protein] inhibits the reaction [Dietary Fats results in increased abundance of Triglycerides] (PMID 19403437)
- [pirinixic acid binds to and results in increased activity of PPARA protein] which affects the metabolism of Glucose (PMID 18469201)
- [pirinixic acid binds to and results in increased activity of PPARA protein] which results in decreased localization of and results in decreased activity of SREBF1 protein (PMID 19248225)
- [pirinixic acid binds to and results in increased activity of PPARA protein] which results in increased expression of SLC16A1 mRNA (PMID 18375207)
- [pirinixic acid binds to and results in increased activity of PPARA protein] which results in increased expression of SLC22A21 mRNA (PMID 19735737)
- [pirinixic acid binds to and results in increased activity of PPARA protein] which results in increased expression of SLC22A5 mRNA (PMID 19735737)
- [pirinixic acid binds to and results in increased activity of PPARA protein] which results in increased expression of UCP2 mRNA (PMID 11341955)
- [pirinixic acid binds to and results in increased activity of PPARA protein] which results in increased susceptibility to Glucose (PMID 18854422)
- [pirinixic acid binds to PPARA protein] inhibits the reaction [Phenylephrine results in increased activity of RELA protein] (PMID 18701451)
- pirinixic acid inhibits the reaction [Lipopolysaccharides results in decreased expression of PPARA mRNA] (PMID 16887056)
- pirinixic acid inhibits the reaction [Lipopolysaccharides results in decreased expression of PPARA protein] (PMID 16887056)
- pirinixic acid promotes the reaction [PPARA protein binds to STAR promoter] (PMID 23358192)
- [pirinixic acid results in increased activity of PPARA protein] promotes the reaction [Phenobarbital results in increased degradation of Triiodothyronine] (PMID 19631232)
- [pirinixic acid results in increased activity of PPARA protein] promotes the reaction [SLC22A21 protein results in increased uptake of Carnitine] (PMID 19735737)
- [pirinixic acid results in increased activity of PPARA protein] which affects the abundance of Fatty Acids, Monounsaturated (PMID 19617640)
- [pirinixic acid results in increased activity of PPARA protein] which affects the abundance of Fatty Acids, Unsaturated (PMID 19617640)
- [pirinixic acid results in increased activity of PPARA protein] which results in increased abundance of Diglycerides (PMID 19439812)
- [pirinixic acid results in increased activity of PPARA protein] which results in increased abundance of Fatty Acids (PMID 19439812)
- [pirinixic acid results in increased activity of PPARA protein] which results in increased abundance of Triglycerides (PMID 19439812)
- PPARA protein affects the reaction [pirinixic acid results in increased expression of UCP2 mRNA] (PMID 16782780)
- PPARA protein affects the reaction [pirinixic acid results in increased expression of UCP2 protein] (PMID 16782780)
- PPARA protein results in increased susceptibility to pirinixic acid (PMID 29626562)
- MK-886 inhibits the reaction [pirinixic acid affects the expression of S100B protein] (PMID 16863991)
- pirinixic acid promotes the reaction [Phenobarbital results in increased expression of SLCO1A1 mRNA] (PMID 19631232)
- pirinixic acid promotes the reaction [Phenobarbital results in increased expression of SLCO1A4 mRNA] (PMID 19631232)
- pirinixic acid inhibits the reaction [Thioacetamide results in increased expression of TGFB1 mRNA] (PMID 15474484)
- pirinixic acid inhibits the reaction [Rosiglitazone results in increased expression of UCP1 mRNA] (PMID 10529360)
- Acetylcysteine inhibits the reaction [pirinixic acid results in increased expression of UCP2 protein] (PMID 18183618)
- dihydroxy-vitamin D3 inhibits the reaction [pirinixic acid promotes the reaction [Potassium Cyanide results in increased expression of UCP2 protein]] (PMID 18183618)
- Glutathione inhibits the reaction [[pirinixic acid results in increased expression of UCP2 protein] which results in increased abundance of Hydrogen Peroxide] (PMID 19361538)
- MK-886 inhibits the reaction [pirinixic acid results in increased expression of UCP2 mRNA] (PMID 16782780)
- MK-886 inhibits the reaction [pirinixic acid results in increased expression of UCP2 protein] (PMID 16782780)
- phenyl-N-tert-butylnitrone inhibits the reaction [pirinixic acid results in increased expression of UCP2 protein] (PMID 18183618)
- pirinixic acid promotes the reaction [Potassium Cyanide results in increased expression of UCP2 protein] (PMID 18183618)
- [pirinixic acid results in increased expression of UCP2 protein] which results in increased abundance of Hydrogen Peroxide (PMID 19361538)
- Potassium Cyanide promotes the reaction [[pirinixic acid results in increased expression of UCP2 protein] which results in increased abundance of Hydrogen Peroxide] (PMID 19361538)
- SN50 peptide inhibits the reaction [pirinixic acid results in increased expression of UCP2 protein] (PMID 18183618)
- UCP2 protein affects the susceptibility to pirinixic acid (PMID 16782780)
- pirinixic acid promotes the reaction [Phenobarbital results in increased expression of UGT1A3 mRNA] (PMID 19631232)
- pirinixic acid promotes the reaction [Phenobarbital results in increased expression of UGT1A9 mRNA] (PMID 19631232)

Effects on cell and tissue processes:
- pirinixic acid results in increased cell death, in Myoblasts, Cell Line (PMID 16239165)
- pirinixic acid results in increased cell population proliferation, in Hepatocytes (PMID 9348444)
- pirinixic acid results in increased cell population proliferation, in Liver (PMID 29626562)
- PPARA protein affects the reaction [pirinixic acid results in increased cell population proliferation], in Liver (PMID 29626562)
- perfluorododecanoic acid inhibits the reaction [pirinixic acid results in decreased positive regulation of reactive oxygen species biosynthetic process], in Hepatocytes, Cells, Cultured (PMID 26168851)
- pirinixic acid inhibits the reaction [perfluorododecanoic acid results in increased positive regulation of reactive oxygen species biosynthetic process], in Hepatocytes, Cells, Cultured (PMID 26168851)
- pirinixic acid results in decreased positive regulation of reactive oxygen species biosynthetic process, in Hepatocytes, Cells, Cultured (PMID 26168851)
